Organism: Homo sapiens
Source: OmniPath curated transcription factor targets

Targets, with the resources that list them (1):
- ANGPT2 (angiopoietin 2): CollecTRI, DoRothEA, GEREDB, TRRUST; PMID 18621714, 20213583

Transcription factor: FOXC2 (forkhead box C2)
